NAB2 (SGD:S000003090)
GO-CAM causal activity model. Organism: Saccharomyces cerevisiae S288C.

Annotated activities:
- NAB2 has 5S rRNA binding [direct assay: PMID 26220998]
- NAB2 has 7S RNA binding [direct assay: PMID 26220998]
- NAB2 has mRNA binding [high throughput direct assay: PMID 23222640]
- NAB2 acts in poly(A)+ mRNA export from nucleus [mutant phenotype: PMID 11779864]
- NAB2 acts in regulation of mRNA stability [physical interaction: PMID 17636033]
- NAB2 acts in negative regulation of nuclear-transcribed mRNA catabolic process, deadenylation-dependent decay [genetic interaction: PMID 26119729]
- NAB2 acts in positive regulation of transcription by RNA polymerase III [direct assay: PMID 26220998]
- NAB2 has poly(A) binding [direct assay: PMID 17630287]
- NAB2 has ribonuclease P RNA binding [direct assay: PMID 26220998]
- NAB2 has tRNA binding [direct assay: PMID 26220998]
- NAB2 has zinc ion binding [automatically integrated combinatorial: PMID 30358795]
Other statements:
- NAB2 (located in cytoplasm) [direct assay: PMID 7962083]
- NAB2 (located in nucleus) [direct assay: PMID 8474438]